Organism: Geobacillus thermodenitrificans (strain NG80-2)

Sub-pathway: XMP from xanthine
Step 1 of 1: Xanthine phosphoribosyltransferase, gene xpt (GTNG_1397), UniProt A4IN63, EC 2.4.2.22
  XMP + diphosphate = xanthine + 5-phospho-alpha-D-ribose 1-diphosphate [RHEA:10800]
  Location: Cytoplasm
  Evidence for the pathway: by sequence model

Pathway: XMP biosynthesis via salvage pathway (purine metabolism) in Geobacillus thermodenitrificans (strain NG80-2).
